MNXR111274: R07680

Reaction: L-galactono-1,4-lactone (MNXM1105119) + H2O (WATER) = H(+) (MNXM1) + L-galactonate (MNXM636)
Mass and charge balanced.
Compounds:
- L-galactono-1,4-lactone (MNXM1105119; chebi:17464), C6H10O6, charge 0, SMILES O=C1O[C@H]([C@@H](O)CO)[C@@H](O)[C@@H]1O
- H2O (WATER; mnx:WATER), H2O, charge 0, SMILES [H]O[H]
- H(+) (MNXM1; mnx:PROTON), H, charge 1, SMILES [H+]
- L-galactonate (MNXM636; chebi:53071), C6H11O7, charge -1, SMILES O=C([O-])[C@@H](O)[C@H](O)[C@H](O)[C@@H](O)CO
EC numbers: 3.1.1; 3.1.1.-; 3.1.1.120 (L-fucono-1,5-lactonase); 3.1.1.17 (gluconolactonase)

The same reaction in each source database:
- KEGG R07680: L-Galactono-1,4-lactone + H2O <=> L-Galactonate
- MetaCyc RXN-11152: L-galactono-1,4-lactone + H2O <=> L-galactonate + H+
- Rhea 75231: L-galactono-1,4-lactone + H2O = L-galactonate + H(+)
- SABIO-RK 12111: H2O + L-Galactono-1,4-lactone = L-Galactonate
- ModelSEED rxn07495 (R07680; galactonolactonase): H2O + L-Galactono-1,4-lactone = H+ + L-Galactonate
